Candidate Homo sapiens genes, from OCR of the figure and alias matching: C1QA, C1QB, LILRB4, CD274, MMP9, APOL1, TBX21, LILRB1, ADM, CD40LG, TLR1, HP, FCER1G, KRT16, TGM2, CLEC2D, CLC, E2F1, IL9, MYBL1, JMY, SORT1, MAFB, LILRA5, MS4A4A, SACS, JAK2

Caption: Up-regulation of the inflammatory response biofunction in Rwandan adults during mild malaria compared with day 30 of convalescence. The Ingenuity Pathway Analysis inflammatory response canonical pathway was significantly up-regulated (P = 1.25 × 10−8 –3.48 × 10−2) during infection and was generated from the differentially abundant transcripts at the time of malaria infection compared with day 30 of convalescence (P < .001; false discovery rate, ≤0.006). Pink denotes up-regulation; blue, down-regulation. Abbreviations: IFN, interferon; IgG, immunoglobulin G; IL1RL1, interleukin 1 receptor–like 1; IL5RA, interleukin 5 receptor, alpha subunit; IL-6; interleukin 6; IL-12, interleukin 12; IL-12B, interleukin 12B; IL-13, interleukin 13; MAPK, mitogen-activated protein kinase; MHC, major histocompatibility complex; MMP9, matrix metalloproteinase 9; PD-L1, programmed death ligand 1; TGF, transforming growth factor; TLR1, Toll-like receptor 1.
Paper: The T-Cell Inhibitory Molecule Butyrophilin-Like 2 Is Up-regulated in Mild Plasmodium falciparum Infection and Is Protective During Experimental Cerebral Malaria. Krishanthi S. Subramaniam, et al. J Infect Dis. 2015 Oct 15;212(8):1322-1331. PMC4577049, F1
Pathway figure: Up-regulation of the inflammatory response biofunction in Rwandan adults during mild malaria compared with day 30 of convalescence
